MNXR201983: reaction in the MetaNetX namespace

Reaction: echinulin + diphosphate = dimethylallyl diphosphate + tardioxopiperazine A
Mass and charge balanced.

The same reaction in each source database:
- Rhea 73783: tardioxopiperazine A + dimethylallyl diphosphate = echinulin + diphosphate
